EC 1.14.18.1, monophenol monooxygenase (SABIO-RK enzyme)
Other names: cresolase; catechol oxidase; polyphenolase; phenolase; catecholase; monophenol,L-dopa:oxygen oxidoreductase; tyrosinase; monophenol oxidase; pyrocatechol oxidase; dopa oxidase; chlorogenic oxidase; polyphenol oxidase; monophenolase; o-diphenol oxidase; chlorogenic acid oxidase; diphenol oxidase; o-diphenolase; tyrosine-dopa oxidase; o-diphenol:oxygen oxidoreductase; polyaromatic oxidase; monophenol monooxidase; o-diphenol oxidoreductase; monophenol dihydroxyphenylalanine:oxygen oxidoreductase; N-acetyl-6-hydroxytryptophan oxidase; monophenol, dihydroxy-L-phenylalanine oxygen oxidoreductase; o-diphenol:O2 oxidoreductase; phenol oxidase
Class: Oxidoreductases > Acting on paired donors with incorporation of molecular oxygen > With another compound as one donor, and incorporation of one atom of oxygen

Reactions measured:
- 2 H2O2 <-> 2 H2O + O2
- O2 + 2 L-Dopa <-> 2 H2O + 2 Dopaquinone
- L-Tyrosine + O2 <-> H2O + L-Dopa
- L-Tyrosine + O2 + L-Dopa <-> H2O + L-Dopa + Dopaquinone
- O2 + 2 Hydroquinone <-> 2 H2O + 2 1,4-Benzoquinone
- NADH + H+ + O2 + Tyramine <-> NAD+ + H2O + Dopamine
- O2 + 4-Coumarate <-> H2O + 3,4-Dihydroxy-trans-cinnamate
- L-Dopachrome <-> CO2 + 5,6-Dihydroxyindole
- O2 + (S)-N-Methylcoclaurine <-> H2O + 3'-Hydroxy-N-methyl-(S)-coclaurine
- O2 + 2 5,6-Dihydroxyindole <-> 2 H2O + 2 Indole-5,6-quinone
- H2O2 + 4-Chlorophenol <-> H2O + 4-Chlorocatechol
- H2O2 + 4-Cresol <-> H2O + 4-Methylcatechol
- H2O2 + Methylparaben <-> H2O + Methyl 3,4-dihydroxybenzoate
- H2O2 + p-Bromophenol <-> H2O + 4-Bromocatechol
- H2O2 + p-Fluorophenol <-> H2O + 4-Fluorocatechol
- O2 + (+)-Catechin <-> H2O + Catechin-O-quinone
- O2 + L-Dopa <-> H2O + L-Dopachrome
- O2 + Quercetin <-> H2O + Quercetin o-quinone
- O2 + 4-(tert-Butyl)benzo-1,2-quinone + 4-tert-Butylcatechol <-> 2 H2O
- O2 + L-Noradrenaline <-> H2O2 + L-Noradrenalinequinone
- O2 + L-Dopa <-> H2O2 + L-Dopaquinone
- O2 + L-Adrenaline <-> H2O2 + L-Adrenalinequinone
- O2 + 2 D-Dopa <-> 2 H2O + 2 D-Dopaquinone
- O2 + 2 L-Dopa <-> 2 H2O + 2 L-Dopaquinone
- O2 + 2 L-Noradrenaline <-> 2 H2O + 2 L-Noradrenalinequinone
- O2 + D-Dopa <-> H2O2 + D-Dopaquinone
- O2 + 2 L-Adrenaline <-> 2 H2O + 2 L-Adrenalinequinone
- O2 + Dopaxanthin <-> 2 H2O + Dipicolinic acid
- O2 + Dopaxanthin <-> 2 H2O + Dopaxanthinquinone
- O2 + Acetaminophen <-> H2O + 4-Acetamido-o-benzoquinone
- O2 + 2 Catechol <-> 2 H2O + 2 1,2-Benzoquinone
- O2 + 2 4-Methylcatechol <-> 2 H2O + 2 4-Methyl-o-benzoquinone
- O2 + 2 4-tert-Butylcatechol <-> 2 H2O + 2 4-tert-Butyl-o-benzoquinone
- O2 + 2 3,4-Dihydroxyphenylacetate <-> 2 H2O + 2 2-(3,4-Dioxocyclohexa-1,5-dien-1-yl)acetic acid
- O2 + 2 3,4-Dihydroxyphenyl propionic acid <-> 2 H2O + 2 2-(3,4-Dioxocyclohexa-1,5-dien-1-yl)propionic acid
- O2 + 2 Dopamine <-> 2 H2O + 2 Dopamine quinone
- O2 + 2 L-alpha-Methyldopa <-> 2 H2O + 2 L-alpha-Methyldopaquinone
- O2 + 2 Dopa methyl ester <-> 2 H2O + 2 Dopaquinone methyl ester
- O2 + 2 Levisoprenaline <-> 2 H2O + 2 1-[1-Hydroxy-2-(propan-2-ylamino)ethyl]-3,4-dioxocyclohexa-1,5-diene
- O2 + 4-Hydroxyanisole <-> H2O + 3-Methoxycatechol
- O2 + 4-Ethoxyphenol <-> H2O + 3-Ethoxycatechol
- O2 + 4-Hydroxyphenyl propionic acid <-> H2O + 3,4-Dihydroxyphenyl propionic acid
- O2 + 4-Hydroxyphenylacetate <-> H2O + 3,4-Dihydroxyphenylacetate
- O2 + Tyramine <-> H2O + Dopamine
- O2 + Phenol <-> H2O + Catechol
- O2 + L-alpha-Methyltyrosine <-> H2O + L-alpha-Methyldopa
- 2 L-Tyrosine + O2 <-> 2 L-Dopa
- L-Tyrosine + O2 <-> H2O + Dopaquinone
- L-Tyrosine + O2 <-> H2O + L-Dopaquinone
- O2 + D-Tyrosine <-> H2O + D-Dopaquinone
- O2 + 4-Cresol <-> H2O + 4-Methylcatechol
- O2 + 4-tert-Butylphenol <-> H2O + 4-tert-Butylcatechol